Itgae: innate immunity interactions
Curated in InnateDB. Organism: Mus musculus.

- Gfi1 interacts with Itgae (physical association; Itgae dna). chromatin immunoprecipitation assay, natural helper lymphocyte, PMID 24141388